maleate(in) + sulfate(out) = maleate(out) + sulfate(in)
Rhea reaction RHEA:73199

Left side:
- maleate [maleate(2−)] (inside): CHEBI:30780; formula C4H2O4, charge -2; SMILES O=C([O-])/C=C\C(=O)[O-]
- sulfate (outside): CHEBI:16189; formula O4S, charge -2; SMILES O=S(=O)([O-])[O-]
Right side:
- maleate [maleate(2−)] (outside): CHEBI:30780; formula C4H2O4, charge -2; SMILES O=C([O-])/C=C\C(=O)[O-]
- sulfate (inside): CHEBI:16189; formula O4S, charge -2; SMILES O=S(=O)([O-])[O-]
Reaction SMILES (left to right): O=C([O-])/C=C\C(=O)[O-].O=S(=O)([O-])[O-]>>O=C([O-])/C=C\C(=O)[O-].O=S(=O)([O-])[O-]
Status: approved, transport across a membrane, chemically balanced.
Specific form of: a dicarboxylate(in) + sulfate(out) = a dicarboxylate(out) + sulfate(in) (RHEA:76595)

Enzymes curated in Swiss-Prot (8 proteins, 6 organisms):
- Homo sapiens (Human): SLC25A14, Brain mitochondrial carrier protein 1 (O95258; experimental; PMID:31356773); SLC25A30, Kidney mitochondrial carrier protein 1 (Q5SVS4; experimental; PMID:31356773)
- Macaca fascicularis (Crab-eating macaque) (Cynomolgus monkey): SLC25A30, Kidney mitochondrial carrier protein 1 (Q8HXE3; by similarity)
- Mus musculus (Mouse): Slc25a30, Kidney mitochondrial carrier protein 1 (Q9CR58; by similarity); Slc25a14, Brain mitochondrial carrier protein 1 (Q9Z2B2; by similarity)
- Rattus norvegicus (Rat): Slc25a30, Kidney mitochondrial carrier protein 1 (Q5PQM9; by similarity)
- Xenopus laevis (African clawed frog): slc25a30, Kidney mitochondrial carrier protein 1 (Q6GQ22; by similarity)
- Xenopus tropicalis (Western clawed frog) (Silurana tropicalis): slc25a30, Kidney mitochondrial carrier protein 1 (Q5XGI1; by similarity)

Literature: PMID:31356773
